Mevalonic Acid
Bos taurus, Comparative Toxicogenomics Database, MeSH D008798

Interactions in context:
- Mevalonic Acid inhibits the reaction [Simvastatin results in decreased phosphorylation of AKT1 protein] (PMID 22144680)
- Mevalonic Acid inhibits the reaction [Atorvastatin results in decreased expression of EDN1 mRNA alternative form] (PMID 9637705)
- Mevalonic Acid inhibits the reaction [Simvastatin results in decreased expression of EDN1 mRNA] (PMID 11009568)
- Mevalonic Acid inhibits the reaction [Simvastatin results in decreased expression of EDN1 mRNA alternative form] (PMID 9637705)
- Mevalonic Acid inhibits the reaction [Simvastatin results in decreased phosphorylation of EIF4EBP1 protein] (PMID 22144680)
- Mevalonic Acid inhibits the reaction [Simvastatin results in decreased expression of GNAS protein] (PMID 22144680)
- Mevalonic Acid inhibits the reaction [Simvastatin results in decreased phosphorylation of MTOR protein] (PMID 22144680)
- Mevalonic Acid inhibits the reaction [Simvastatin results in increased activity of RAC1 protein] (PMID 19332549)
- Mevalonic Acid inhibits the reaction [Simvastatin results in increased phosphorylation of STK11 protein] (PMID 19332549)
